Methoxychlor
Xenopus laevis, Comparative Toxicogenomics Database, MeSH D008731

Interactions in context:
- Methoxychlor inhibits the reaction [[6-fluorotestosterone co-treated with Norgestrel] binds to and results in increased activity of AR.L protein] (PMID 33049310)
- Methoxychlor binds to and results in increased activity of ESR1.L protein (PMID 33049310)
- Methoxychlor binds to and results in increased activity of ESR2.L protein (PMID 33049310)

Effects on cell and tissue processes:
- Methoxychlor inhibits the reaction [Androgens affects positive regulation of oocyte maturation], in Oocytes (PMID 24362045)
